# ANO3
Organism: Homo sapiens
Identifier: Q9BYT9
Protein name: Anoctamin-3

Regulation collected from pathway and interaction resources:
FOXP3 (Forkhead box protein P3) regulates transcription of ANO3 [HTRIdb; PMID 20554955]

Intercellular roles and location: cell surface, plasma membrane, transmembrane